Organism: Homo sapiens
Source: TRRUST v2
Content: regulatory links found by sentence-based text mining and checked by hand

Targets, direction not stated (1):
- FGF10 (fibroblast growth factor 10): PMID 22303449

Transcription factor: TBX20 (T-box transcription factor 20)
